PhoH-like protein (ybeZ, b0660, UniProt P0A9K3)

Organism: Escherichia coli K-12 MG1655
General function: ATP binding

Gene Ontology:
Function: ATP binding; cytoplasm